MNXR166804: reaction in the MetaNetX namespace

Reaction: sn-glycero-3-phospho-(1'-sn-glycerol) + H2O = H(+) + sn-glycerol 3-phosphate + glycerol
Mass and charge balanced.
Compounds:
- sn-glycero-3-phospho-(1'-sn-glycerol) (MNXM114381; chebi:64717), C6H14O8P, charge -1, SMILES O=P([O-])(OC[C@H](O)CO)OC[C@@H](O)CO
- H2O (WATER; mnx:WATER), H2O, charge 0, SMILES [H]O[H]
- H(+) (MNXM1; mnx:PROTON), H, charge 1, SMILES [H+]
- sn-glycerol 3-phosphate (MNXM66; chebi:57597), C3H7O6P, charge -2, SMILES O=P([O-])([O-])OC[C@H](O)CO
- glycerol (MNXM89612; chebi:17754), C3H8O3, charge 0, SMILES OCC(O)CO

The same reaction in each source database:
- Rhea 32923: sn-glycero-3-phospho-(1'-sn-glycerol) + H2O = sn-glycerol 3-phosphate + glycerol + H(+)
